# imidazole-4-acetate,NADH:oxygen oxidoreductase (5-hydroxylating)
KEGG reaction R04066

Equation
Imidazole-4-acetate + Oxygen + NADH + H+ <=> 4-Imidazolone-5-acetate + NAD+ + H2O

Compounds
  H2O (C00001, H2O)
  NAD+ (C00003, C21H28N7O14P2)
  NADH (C00004, C21H29N7O14P2)
  Oxygen (C00007, O2)
  H+ (C00080, H)
  Imidazole-4-acetate (C02835, C5H6N2O2)
  4-Imidazolone-5-acetate (C05133, C5H6N2O3)

Substrate-product pairs
  NAD+ / NADH (RC00001)
  Imidazole-4-acetate / 4-Imidazolone-5-acetate (RC01065)

Pathways
  Histidine metabolism (map00340)
  Metabolic pathways (map01100)

Enzymes
  imidazoleacetate 4-monooxygenase (EC 1.14.13.5)

Cross-references
  RHEA: 19428
